One subsystem of iIS312_Amastigote, a genome-scale metabolic model of Trypanosoma cruzi Dm28c: 5 reactions and 10 genes.

1. Serine C-palmitoyltransferase
   H+ + Palmitoyl-CoA (n-C16:0CoA) + L-Serine => 3 Dehydrosphinganine + CO2 + Coenzyme A  (endoplasmic reticulum)
   Genes: TCDM_02494 or TCDM_03696

2. 3-Dehydrosphinganine reductase
   3 Dehydrosphinganine + H+ + Nicotinamide adenine dinucleotide phosphate - reduced => Nicotinamide adenine dinucleotide phosphate + Sphinganine  (endoplasmic reticulum)
   Genes: TCDM_03694

3. Sphinganine phosphate lyase
   Sphinganine 1 phosphate => Ethanolamine phosphate + Hexadecanal  (endoplasmic reticulum)
   Genes: TCDM_06359

4. Sphingoid base-phosphate phosphatase (sphingosine 1-phosphate)
   H2O + Sphingosine 1-phosphate => H+ + Phosphate + Sphingosine cytosol  (cytosol)
   Genes: TCDM_01880 or TCDM_02336 or TCDM_02337 or TCDM_11157

5. Sphingosine kinase 2
   ATP + Sphingosine cytosol => ADP + Sphingosine 1-phosphate  (endoplasmic reticulum)
   Genes: TCDM_01320 or TCDM_01321

Subsystem: *Sphingolipid Metabolism